gH+RPS27A
Organism: Homo sapiens
Identifier: complex of P03231_P62979

Regulation collected from pathway and interaction resources:
ADRM1+PSMA1+PSMA2+PSMA3+PSMA4+PSMA5+PSMA6+PSMA7+PSMB1+PSMB2+PSMB3+PSMB4+PSMB5+PSMB6+PSMB7+PSMC1+PSMC2+PSMC3+PSMC4+PSMC5+PSMC6+PSMD1+PSMD11+PSMD12+PSMD13+PSMD14+PSMD2+PSMD3+PSMD4+PSMD6+PSMD7+PSMD8+SEM1 complex inhibits gH+RPS27A [SIGNOR; PMID 15571818]